Reaction: glycine + L-serine + L-glutamate = Seryl-Glycyl-Glutamate + 2 H2O
Mass and charge balanced.
Compounds:
- glycine (MNXM29; chebi:57305), C2H5NO2, charge 0, SMILES [NH3+]CC(=O)[O-]
- L-serine (MNXM737787; chebi:33384), C3H7NO3, charge 0, SMILES [NH3+][C@@H](CO)C(=O)[O-]
- L-glutamate (MNXM741173; chebi:29985), C5H8NO4, charge -1, SMILES [NH3+][C@@H](CCC(=O)[O-])C(=O)[O-]
- Seryl-Glycyl-Glutamate (MNXM744880; biggM:serglyglu), C10H16N3O7, charge -1, SMILES N[C@H](CO)C(=O)NCC(=O)N[C@H](CCC(=O)[O-])C(=O)O
- H2O (WATER; mnx:WATER), H2O, charge 0, SMILES [H]O[H]

The same reaction in each source database:
- BiGG: L-Glutamate + Glycine + L-Serine = 2 H2O H2O + Seryl-Glycyl-Glutamate
- VMH: 2 Water + Seryl-Glycyl-Glutamate => L-glutamate + Glycine + L-serine

Names: Metabolism (Formation/Degradation) of SerGlyGlu

Source identifiers: BiGG SERGLYGLUr, VMH SERGLYGLUr
MetaNetX MNXR162654
